Reaction: Alanyl-Proline + coumarin 120 = Ala-Pro-7-Amino-4-methylcoumarin
Not balanced or not checked.
Compounds:
- Alanyl-Proline (MNXM1371033; chebi:173889), C8H14N2O3, charge 0, SMILES CC(N)C(=O)N1CCCC1C(=O)O
- coumarin 120 (MNXM16857; chebi:51771), C10H9NO2, charge 0, SMILES CC1=CC(=O)OC2=CC(N)=CC=C12
- Ala-Pro-7-Amino-4-methylcoumarin (MNXM166919; sabiorkM:24664), C18H21N3O4, charge 0, SMILES CC1=CC(=O)OC2=C1C=CC(N=C(O)C1CCCN1C(=O)C(C)N)=C2

The same reaction in each source database:
- SABIO-RK: Ala-Pro-7-Amino-4-methylcoumarin = NH2Mec + Ala-Pro

Names: dipeptidyl-peptidase IV
EC numbers: 3.4.14.5 (dipeptidyl-peptidase IV)
Source identifiers: SABIO-RK 9775
MetaNetX MNXR133987
